CNP (2',3'-cyclic nucleotide 3' phosphodiesterase)
Homo sapiens, OmniPath curated transcription factor targets

Targets, with the resources that list them (3):
- NFE2L2 (NFE2 like bZIP transcription factor 2): KEGG
- KLF2 (KLF transcription factor 2): KEGG
- HEBP1 (heme binding protein 1): KEGG
